Compound: (6S,9R)-Vomifoliol
KEGG compound C01760
Also called: (6S,9R)-6-Hydroxy-3-oxo-alpha-ionol

[Properties]
  Formula: C13H20O3
  Exact mass: 224.1412
  Mol weight: 224.30

[Reactions]
  (6S,9R)-Vomifoliol + NAD+ <=> Dehydrovomifoliol + NADH + H+ (R04412, EC 1.1.1.221)

[Cross-references]
  CAS: 23526-45-6
  PubChem: 4893
  ChEBI: 49164
  KNApSAcK: C00029834
  J-GLOBAL: J16.949H
